Celastrol targets adenylyl cyclase-associated protein 1 to reduce macrophages-mediated inflammation and ameliorates high fat diet-induced metabolic syndrome in mice
Celastrol targets adenylyl cyclase-associated protein 1 to reduce macrophages-mediated inflammation and ameliorates high fat diet-induced metabolic syndrome in mice. Yuyu Zhu, et al. Acta Pharm Sin B. 2021 May;11(5):1200-1212. PMC8148064, F8

The graphic illustration of the mechanism of celastrol ameliorating metabolic syndrome. In obesity, adipose tissue generates resistin, which binds to CAP1 on macrophages and activates the PKA‒NF-κB pathway and promotes the expression of pro-inflammatory cytokines. These pro-inflammatory factors further promote inflammation and insulin resistance of adipose tissue on the one hand, and also aggravate liver insulin resistance and hepatic steatosis on the other hand. Celastrol effectively prevents inflammatory response through binding to CAP1 and inhibiting the interaction between resistin and CAP1. Created in BioRender.com.

Possible Homo sapiens genes, matched automatically to the figure's text: NFKB1, PRKAR1A, PRKAR1B, PRKAR2A, PRKAR2B, PRKACA, PRKACB, PRKACG, ADCY1, ADCY2, ADCY3, ADCY4, ADCY5, ADCY6, ADCY7, ADCY8, ADCY9, ADCY10, CAP1, PRSS8, TRAF3, IL6, TNF, IL13
